# Nkx3-1 (NK3 homeobox 1)

Organism: Mus musculus
Source: PhosphoSitePlus regulatory sites

Modified sites with a known effect (1):
- S186 phosphorylation: KTKRKQLsEDLGVLE | function: protein degradation | process: carcinogenesis, induced; cell growth, induced; DNA repair, inhibited | PMID 32943441

Protein type: DNA-binding; Transcription factor; Tumor suppressor
UniProt: P97436
